Reaction: ATP + Lombricine <-> ADP + N-Phospholombricine (SABIO-RK)
Pathways: Glycine, Serine and Threonine metabolism
KEGG Reaction: R06976